O-GlcNAc cycling: Implications for Neurodegenerative disorders
O-GlcNAc cycling: Implications for Neurodegenerative disorders. Brooke D. Lazarus, et al. Int J Biochem Cell Biol. ;41(11):2134-2146. PMC2757632, F1

In this review, we will highlight the roles of the nutrient sensing hexosamine biosynthetic pathway to generate UDP-GlcNAc, the precursor to O-GlcNAc (lower left). The enzymes of O-GlcNAc cycling, O-GlcNAc transferase and O-GlcNAcase (upper left) are differentially targeted and by interacting with adapter molecules (Trak1, HAP etc.), mediate the dynamic O-GlcNAc modification of key cellular substrates shown in the lower right.

Automatic matches of the figure's words to Homo sapiens gene names (unchecked): OGT, OGA, NUP62, TRAK1
Automatic matches of the figure's words to Mus musculus gene names (unchecked): Ogt, Oga, Nup62, Trak1, oh
